MNXR163923: reaction in the MetaNetX namespace

Reaction: a 71,71-dihydroxybacteriochlorophyllide c (MNXM1096734) + 5'-deoxyadenosine (MNXM1103313) + L-methionine (MNXM738804) = S-adenosyl-L-methionine (MNXM1363767) + a 7(1)-hydroxybacteriochlorophyllide c (MNXM162813) + H2O (WATER)
Not balanced or not checked.

The same reaction in each source database:
- MetaCyc RXN-18412: S-adenosyl-L-methionine + a 71-hydroxybacteriochlorophyllide c + H2O => a 71,71-dihydroxybacteriochlorophyllide c + 5'-deoxyadenosine + L-methionine + H+
